A KEGG ortholog group

Reactions catalysed
UDP-N-acetyl-D-glucosamine + G00020 <=> UDP + G00021 (R05991)
UDP-N-acetyl-D-glucosamine + G13026 <=> UDP + G13028 (R07621)
UDP-N-acetyl-D-glucosamine + G00015 <=> UDP + G10818 (R07622)
UDP-N-acetyl-D-glucosamine + G00015 <=> UDP + G13030 (R07623)
UDP-N-acetyl-D-glucosamine + G10818 <=> UDP + G13029 (R07624)
UDP-N-acetyl-D-glucosamine + G13030 <=> UDP + G13029 (R07625)

Pathways
N-Glycan biosynthesis (map00510)
Mannose type O-glycan biosynthesis (map00515)
Metabolic pathways (map01100)

Modules
N-glycan biosynthesis, complex type (M00075)

Functional classification
KEGG Orthology (KO) > Brite Hierarchies > Protein families: metabolism > Glycosyltransferases
Glycosyltransferases > Glycan extension > Wide specificity
Glycosyltransferase reactions [br08203.html] > N-Acetylglucosaminyltransferase reactions

The ortholog described above: mannosyl alpha-1,6-glycoprotein beta-1,6-N-acetyl-glucosaminyltransferase, isozyme B
KEGG ortholog K09661
Symbol: MGAT5B
EC: 2.4.1.-

Genes in model organisms
Homo sapiens (human): MGAT5B
Mus musculus (house mouse): Mgat5b
Rattus norvegicus (rat): Mgat5b
Danio rerio (zebrafish): mgat5b

Cross-references
CAZy: GT18

References
Inamori K et al. Molecular cloning and characterization of human GnT-IX, a novel beta1,6-N-acetylglucosaminyltransferase that is specifically expressed in the brain. J Biol Chem 278:43102-9 (2003) doi:10.1074/jbc.M308255200
